Equation: 2 a quinone + NADPH + H(+) = 2 a 1,4-benzosemiquinone + NADP(+)
Left side:
- 2 x a quinone [1,4-benzoquinones]: CHEBI:132124; formula C6O2R4, charge 0; SMILES [1*]C1=C([2*])C(=O)C([3*])=C([4*])C1=O
- NADPH [NADPH(4−)]: CHEBI:57783; formula C21H26N7O17P3, charge -4; SMILES NC(=O)C1=CN([C@@H]2O[C@H](COP(=O)([O-])OP(=O)([O-])OC[C@H]3O[C@@H](n4cnc5c(N)ncnc54)[C@H](OP(=O)([O-])[O-])[C@@H]3O)[C@@H](O)[C@H]2O)C=CC1
- H(+) [hydron]: CHEBI:15378; formula H, charge 1; SMILES [H+]
Right side:
- 2 x a 1,4-benzosemiquinone [1,4-benzosemiquinones]: CHEBI:134225; formula C6HO2R4, charge 0; SMILES [1*]c1c([2*])c(O)c([3*])c([4*])c1[O]
- NADP(+) [NADP(3−)]: CHEBI:58349; formula C21H25N7O17P3, charge -3; SMILES NC(=O)c1ccc[n+]([C@@H]2O[C@H](COP(=O)([O-])OP(=O)([O-])OC[C@H]3O[C@@H](n4cnc5c(N)ncnc54)[C@H](OP(=O)([O-])[O-])[C@@H]3O)[C@@H](O)[C@H]2O)c1
Reaction SMILES (left to right): [1*]C1=C([2*])C(=O)C([3*])=C([4*])C1=O.[1*]C1=C([2*])C(=O)C([3*])=C([4*])C1=O.NC(=O)C1=CN([C@@H]2O[C@H](COP(=O)([O-])OP(=O)([O-])OC[C@H]3O[C@@H](N4C=NC5=C4N=CN=C5N)[C@H](OP(=O)([O-])[O-])[C@@H]3O)[C@@H](O)[C@H]2O)C=CC1.[H+]>>[1*]C1=C([O])C([4*])=C([3*])C(O)=C1[2*].[1*]C1=C([O])C([4*])=C([3*])C(O)=C1[2*].NC(=O)C1=CC=C[N+]([C@@H]2O[C@H](COP(=O)([O-])OP(=O)([O-])OC[C@H]3O[C@@H](N4C=NC5=C4N=CN=C5N)[C@H](OP(=O)([O-])[O-])[C@@H]3O)[C@@H](O)[C@H]2O)=C1
Status: approved, chemically balanced.

Enzymes curated in Swiss-Prot (25 proteins, 18 organisms):
- Bos taurus (Bovine): CRYZ (O97764; experimental; PMID:9154917)
- Cavia porcellus (Guinea pig): CRYZ (P11415; experimental; PMID:1370456, PMID:1420281, PMID:9154917)
- Homo sapiens (Human): CRYZ (Q08257; experimental; PMID:17497241); TP53I3 (Q53FA7; physiological direction left-to-right; experimental; PMID:19349281); VAT1 (Q99536; experimental; PMID:33483563); VAT1L (Q9HCJ6; by similarity)
- Pseudomonas aeruginosa (strain ATCC 15692 / DSM 22644 / CIP 104116 / JCM 14847 / LMG 12228 / 1C / PRS 101 / PAO1): qor (P43903); azoR1 (Q9I5F3; experimental; PMID:24915188)
- Saccharomyces cerevisiae (strain ATCC 204508 / S288c) (Baker's yeast): ZTA1 (P38230; experimental; PMID:17497241, PMID:21820057)
- Triphysaria versicolor (Yellow owl's clover): (Q9AYU1; experimental; PMID:20424175)
- Danio rerio (Zebrafish) (Brachydanio rerio): vat1 (Q8JFV8; by similarity)
- Escherichia coli (strain K12): qorA (P28304)
- Lama guanicoe (Guanaco) (Lama glama guanicoe): CRYZ (Q28452; by similarity)
- Leishmania amazonensis: (P42865; by similarity)
- Mus musculus (Mouse): Cryz (P47199; by similarity); Vat1 (Q62465; by similarity); Vat1l (Q80TB8; by similarity)
- Pongo abelii (Sumatran orangutan) (Pongo pygmaeus abelii): CRYZ (Q5R4S7; by similarity)
- Rattus norvegicus (Rat): Vat1 (Q3MIE4; by similarity); Cryz (Q6AYT0; by similarity)
- Salmonella typhimurium (strain LT2 / SGSC1412 / ATCC 700720): qor (P40783)
- Schizosaccharomyces pombe (strain 972 / ATCC 24843) (Fission yeast): zta1 (O74489; by similarity)
- Sus scrofa (Pig): CRYZ (Q0MVN8; by similarity)
- Tetronarce californica (Pacific electric ray) (Torpedo californica): (P19333; by similarity)
- Verticillium dahliae (strain VdLs.17 / ATCC MYA-4575 / FGSC 10137) (Verticillium wilt): PKS9 (G2XER7; physiological direction left-to-right; by similarity)

Literature: PMID:11294877, PMID:8930141, PMID:11697855, PMID:1370456

Enzyme classification: EC 1.6.5.5, NADPH:quinone reductase
Gene Ontology function: GO:0003960 quinone reductase (NADPH) activity
Cross-references: EcoCyc QOR-RXN; MetaCyc QOR-RXN; KEGG R02364
Rhea entry RHEA:14269.
